Hypertrophy/hyperplasia, smooth muscle
Key event 1043, AOP-Wiki

Level of organisation: Cellular
Component: process hypertrophy (D006984), object smooth muscle tissue (UBERON:0001135), action increased
Upstream events: Proliferation/Clonal Expansion, smooth muscle
Downstream events: Promotion, mesovarian leiomyomas

Part of:
- Beta-2 adrenergic agonist activity leading to mesovarian leiomyomas in the rat and mouse (AOP 164, as key event)